RHEA:66796: miltiradiene + 2 reduced [NADPH--hemoprotein reductase] + 2 O2 = 11-oxomiltiradiene + 2 oxidized [NADPH--hemoprotein reductase] + 3 H2O + 2 H(+)

Left side:
- miltiradiene: CHEBI:65037; formula C20H32, charge 0; SMILES CC(C)C1=CCC2=C(CC[C@H]3C(C)(C)CCC[C@]23C)C1
- 2 x reduced [NADPH--hemoprotein reductase]: GENERIC:11964; reactive part FMNH2 (CHEBI:57618)
- 2 x O2 [dioxygen]: CHEBI:15379; formula O2, charge 0; SMILES O=O
Right side:
- 11-oxomiltiradiene: CHEBI:167496; formula C20H30O, charge 0; SMILES CC(C)C1=CC(=O)C2=C(CC[C@H]3C(C)(C)CCC[C@]23C)C1
- 2 x oxidized [NADPH--hemoprotein reductase]: GENERIC:11965; reactive part FMN (CHEBI:58210)
- 2 x H(+) [hydron]: CHEBI:15378; formula H, charge 1; SMILES [H+]
- 3 x H2O [water]: CHEBI:15377; formula H2O, charge 0; SMILES O
Reaction SMILES (left to right): [H][C@@]12CCC3=C(C/C=C(/C(C)C)C3)[C@@]1(C)CCCC2(C)C.CC1=C(C)C=C2C(=C1)NC1=C(NC(=O)NC1=O)N2C[C@H](O)[C@H](O)[C@H](O)COP(=O)([O-])[O-].CC1=C(C)C=C2C(=C1)NC1=C(NC(=O)NC1=O)N2C[C@H](O)[C@H](O)[C@H](O)COP(=O)([O-])[O-].O=O.O=O>>[H][C@@]12CCC3=C(C(=O)/C=C(/C(C)C)C3)[C@@]1(C)CCCC2(C)C.CC1=C(C)C=C2C(=C1)/N=C1/C(=O)[N-]C(=O)N=C1N2C[C@H](O)[C@H](O)[C@H](O)COP(=O)([O-])[O-].CC1=C(C)C=C2C(=C1)/N=C1/C(=O)[N-]C(=O)N=C1N2C[C@H](O)[C@H](O)[C@H](O)COP(=O)([O-])[O-].[H]O[H].[H]O[H].[H]O[H].[H+].[H+]
Status: approved, chemically balanced.
Cross-references: MetaCyc RXN-21386

Enzymes curated in Swiss-Prot (3 proteins, 3 organisms):
- Salvia pomifera (Apple sage): CYP76AH24, Ferruginol synthase (A0A0S1TP26; physiological direction left-to-right; experimental; PMID:26976595)
- Salvia fruticosa (Greek sage): CYP76AH24, Ferruginol synthase (A0A0C5QRZ2; physiological direction left-to-right; by similarity)
- Salvia rosmarinus (Rosemary) (Rosmarinus officinalis): CYP76AH22, Ferruginol synthase 1 (A0A0C5Q4Y6; physiological direction left-to-right; by similarity)

Literature: PMID:26976595
